# HU regulon

Organism: Escherichia coli str. K-12 substr. MG1655
Source: Abasy Atlas

Activated targets (1):
- b4439, ncRNA: strong evidence

Repressed targets (8):
- galT (b0758), galactose-1-phosphate uridylyltransferase: strong evidence
- tyrP (b1907), tyrosine:H+ symporter TyrP: strong evidence
- mtr (b3161), tryptohan / indole:H+ symporter Mtr: strong evidence
- seqA (b0687), SeqA, negative modulator of initiation of replication: strong evidence
- pgm (b0688), phosphoglucomutase: strong evidence
- galE (b0759), UDP-glucose 4-epimerase monomer: strong evidence
- galM (b0756), galactose-1-epimerase: strong evidence
- galK (b0757), galactokinase: strong evidence
